Pathway: pyrroloquinoline quinone biosynthesis
Organism: Xanthomonas oryzae pv. oryzae (strain KACC10331 / KXO85)

Class: Cofactor biosynthesis

Member: Coenzyme PQQ synthesis protein B, gene pqqB (XOO1735), UniProt Q5H232
  Function: May be involved in the transport of PQQ or its precursor to the periplasm.
  Evidence for the pathway: by sequence model
Member: Pyrroloquinoline-quinone synthase, gene pqqC (XOO1734), UniProt Q5H233, EC 1.3.3.11
  6-(2-amino-2-carboxyethyl)-7,8-dioxo-1,2,3,4,7,8-hexahydroquinoline-2,4-dicarboxylate + 3 O2 = pyrroloquinoline quinone + 2 H2O2 + 2 H2O + H(+) [RHEA:10692]
  Function: Ring cyclization and eight-electron oxidation of 3a-(2-amino-2-carboxyethyl)-4,5-dioxo-4,5,6,7,8,9-hexahydroquinoline-7,9-dicarboxylic-acid to PQQ.
  Evidence for the pathway: by sequence model
Member: PqqA binding protein, gene pqqD (XOO4781), UniProt Q05I08
  Function: Functions as a PqqA binding protein and presents PqqA to PqqE, in the pyrroloquinoline quinone (PQQ) biosynthetic pathway.
  Evidence for the pathway: by sequence model
Member: PqqA peptide cyclase, gene pqqE (XOO1733), UniProt Q5H234, EC 1.21.98.4
  [PQQ precursor protein] + S-adenosyl-L-methionine = E-Y cross-linked-[PQQ precursor protein] + 5'-deoxyadenosine + L-methionine + H(+) [RHEA:56836]
  Cofactors: [4Fe-4S] cluster
  Function: Catalyzes the cross-linking of a glutamate residue and a tyrosine residue in the PqqA protein as part of the biosynthesis of pyrroloquinoline quinone (PQQ).
  Evidence for the pathway: by sequence model
